EC 2.1.1.312: 25S rRNA (uracil(2843)-N(3))-methyltransferase

Class: Transferases (EC 2.-.-.-) > Transferring one-carbon groups (EC 2.1.-.-) > Methyltransferases (EC 2.1.1.-)
Reaction catalysed:
- uridine(2843) in 25S rRNA + S-adenosyl-L-methionine = N(3)-methyluridine(2843) in 25S rRNA + S-adenosyl-L-homocysteine + H(+)
Rhea reactions: uridine(2843) in 25S rRNA + S-adenosyl-L-methionine = N(3)-methyluridine(2843) in 25S rRNA + S-adenosyl-L-homocysteine + H(+) (RHEA:43184)
Comments:
- The enzyme, described from the yeast Saccharomyces cerevisiae, is involved in ribosome biogenesis.

Swiss-Prot proteins (1 in 1 organisms):
- Saccharomyces cerevisiae (strain ATCC 204508 / S288c) (Baker's yeast): BMT6 (Q12291)
